General interplay between the canonical TLR signaling pathway, the cytokine-mediated DNA repair feedback loop, and the growth factors-mediated signaling pathway
Pattern Recognition Receptors and DNA Repair: Starting to Put a Jigsaw Puzzle Together. Anton G. Kutikhin, et al. Front Immunol. 2014;5:343. PMC4107940, Figure 1

The general interplay between the canonical TLR signaling pathway, the cytokine-mediated DNA repair feedback loop, and the growth factors-mediated signaling pathway. There are three main TLR-mediated pathways of DNA repair. The protein encoded by myeloid differentiation primary response gene 88 (MyD88) and its downstream signaling proteins (not shown) may inhibit mitogen-activated protein kinase phosphatase 3 (MKP3), which hinders phosphorylation of extracellular signal-regulated kinase (ERK), and therefore, prevents further signaling via Ras-MAPK pathway. In addition, MyD88 and its downstream signaling proteins (not shown) along with pERK activate AP-1 transcription factor, which promotes transcription of certain DNA repair genes. Finally, IL-12 and IL-23, which enhance DNA repair and whose transcription is also amplified by MyD88-regulated transcription factors, bind to their receptors, activate Janus kinase-signal transducer and activator of transcription (JAK-STAT) signaling pathway, and increase further transcription of their own encoding genes.

Text mining of the figure suggests these Homo sapiens genes: HMGB1, JAK2, GRB2, TIRAP, MAL, STAT1, STAT3, STAT4, MYD88, ERCC1, XPA, XRCC1, XRCC5, XRCC6, OGG1, RAD51, BRCA1, TYMS, POLB
